One subsystem of OptFlux repository model iCY1106, a genome-scale metabolic model of an organism that the file does not name: 1 reaction and 4 genes.

1. phospholipase A2, EC 3.1.1.4
   acyl-carrier protein + phosphatidylcholine -> H+ + 1-acylglycerophosphocholine + x  (cytoplasm)
   Genes: (MA-073-506) or (MA-101-497) or (MA-067-163) or (MA-101-668)

Subsystem: Lipid Metabolism:Phospholipid metabolism